Circadian rhythm pathway

Organism: Homo sapiens
Source: NCI-Nature Pathway Interaction Database circadianpathway

Outcomes:
- S phase of mitotic cell cycle: activated by: TIMELESS/CHEK1/ATR
- S phase of mitotic cell cycle: activated by: absorption of UV light
- chromatin modification: activated by: TIMELESS/CHEK1/ATR
- histone modification: activated by: PER1-2 / WDR5

Steps (the source gives no order; links and order are inferred where one step's product is used by another):

Step 1
Reaction: HEME -> FREE Fe + BILIVERDIN + CO
Catalyst: HEME OXIDASE (HMOX1)
Next: step 12, step 2, step 7, step 8

Step 2: Gene expression
Product: CRY1-2
Takes place in: cytoplasm
Activated by: NADPH | BMAL/CLOCK/NPAS2 [nucleus] | HEME
Inhibited by: CO
Where:
  CRY1-2 = any of CRY2, CRY1
  BMAL/CLOCK/NPAS2 = complex of NPAS2, CLOCK, BMAL1
Next: step 3

Step 3: Complex assembly
Reaction: CRY1-2 + PER1-2 -> PER1-2 / CRY1-2
Takes place in: cytoplasm
Where:
  PER1-2 = any of PER1, PER2
  PER1-2 / CRY1-2 = complex of CRY1-2, PER1-2
Next: step 13, step 4

Step 4: Transport
Reaction: PER1-2 / CRY1-2 [cytoplasm] -> PER1-2 / CRY1-2 [nucleus]
Next: step 5, step 20

Step 5: Gene expression
Product: BMAL1/CLOCK
Takes place in: nucleus
Activated by: PER1-2 / CRY1-2
Where:
  BMAL1/CLOCK = complex of CLOCK, BMAL1
Next: step 6, step 20

Step 6: Complex assembly
Reaction: BMAL1/CLOCK + NPAS2 -> BMAL/CLOCK/NPAS2
Takes place in: nucleus
Next: step 12, step 2, step 7, step 8

Step 7: Gene expression
Product: PER1-2
Takes place in: cytoplasm
Activated by: NADPH | BMAL/CLOCK/NPAS2 [nucleus] | HEME
Inhibited by: CO
Next: step 15, step 18, step 3, step 17

Step 8: Gene expression
Product: TIMELESS
Activated by: BMAL/CLOCK/NPAS2 [nucleus] | HEME | NADPH
Inhibited by: CO
Next: step 9, step 11, step 10

Step 9: Complex assembly
Reaction: TIMELESS + PER1 [cytoplasm] -> PER1/TIMELESS
Where:
  PER1/TIMELESS = complex of PER1, TIMELESS
Next: step 20

Step 10: Complex assembly
Reaction: CHEK1 + TIMELESS + ATR -> TIMELESS/CHEK1/ATR
Activated by: the process DNA damage
Where:
  TIMELESS/CHEK1/ATR = complex of CHEK1, TIMELESS, ATR
Next: chromatin modification, S phase of mitotic cell cycle

Step 11: Complex assembly
Reaction: TIMELESS + CRY2 [cytoplasm] -> TIMELESS/CRY2
Where:
  TIMELESS/CRY2 = complex of CRY2, TIMELESS
Evidence (PubMed): 15798197

Step 12: Gene expression
Product: NR1D1
Activated by: NADPH | BMAL/CLOCK/NPAS2 [nucleus] | HEME
Inhibited by: CO
Next: step 16, step 20

Step 13: Complex assembly
Reaction: PER1-2 / CRY1-2 [cytoplasm] + CK1 epsilon (CSNK1E) -> PER1-2 / CRY1-2 / CK1 epsilon [cytoplasm]
Where:
  PER1-2 / CRY1-2 / CK1 epsilon = complex of CK1 epsilon (CSNK1E), PER1-2 {active}, CRY1-2 {active}
  PER1-2 {active} = any of PER1, PER2
  CRY1-2 {active} = any of CRY2, CRY1
Next: step 14

Step 14: Transport
Reaction: PER1-2 / CRY1-2 / CK1 epsilon [cytoplasm] -> PER1-2 / CRY1-2 / CK1 epsilon [nucleus]
Evidence (PubMed): 11875063

Step 15: Complex assembly
Reaction: NONO + PER1-2 [cytoplasm] -> PER1-2 /NONO
Where:
  PER1-2 /NONO = complex of NONO, PER1-2
Next: step 16

Step 16: Gene expression
Activated by: NR1D1
Inhibited by: PER1-2 /NONO

Step 17: Complex assembly
Reaction: PER1-2 [cytoplasm] + WDR5 -> PER1-2 / WDR5
Where:
  PER1-2 / WDR5 = complex of WDR5, PER1-2
Evidence (PubMed): 15860628
Next: histone modification

Step 18
Reaction: PER1-2 -> PER1-2 {active}
Takes place in: cytoplasm
Catalyst: CK1 epsilon (CSNK1E)
Evidence (PubMed): 14712925, 14750904

Step 19: Complex assembly
Reaction: DEC1 (BHLHE40) + BMAL1 -> DEC1/BMAL1
Where:
  DEC1/BMAL1 = complex of DEC1 (DELEC1), BMAL1
Evidence (PubMed): 15560782
Next: step 20

Step 20
Reaction: BMAL1/CLOCK -> BMAL1/CLOCK {inactive}
Takes place in: nucleus
Catalyst: PER1/TIMELESS | NR1D1 | PER1-2 / CRY1-2 | DEC1/BMAL1
Where:
  BMAL1/CLOCK {inactive} = complex of CLOCK, BMAL1

Genes (17): ATR, BHLHE40, BMAL1, CHEK1, CLOCK, CRY1, CRY2, CSNK1E, DELEC1, HMOX1, NONO, NPAS2, NR1D1, PER1, PER2, TIMELESS, WDR5